MAT2A (Homo sapiens): relations recorded in Comparative Toxicogenomics Database
Pathway Commons computed the links between genes from records about chemicals. Many just mean that two genes share a chemical or a treatment in the cited papers.

MAT2A has its expression controlled by NAT10 [PMID 35877022]; PPARA [PMID 19710929].
MAT2A has its state changed by OGA.
MAT2A is affected by (-)-epigallocatechin 3-gallate [PMID 22079256]; 17beta-estradiol [PMID 19167446, 23019147, 31614463]; 2,2',4,4'-Tetrabromodiphenyl ether [PMID 19095052, 31675489]; 2,4,6-tribromophenol [PMID 31675489]; 3,3',5,5'-tetrabromobisphenol A [PMID 31675489]; 4-phenylbutyric acid [PMID 14583596]; 5-formyltetrahydrofolic acid [PMID 22193356]; Arsenic [PMID 18487201]; MeIQx [PMID 20816883]; N(alpha)-methyl-L-tryptophan [PMID 31054353]; PhIP [PMID 20816883]; Resveratrol [PMID 19167446, 23814050]; T-2 toxin [PMID 34581912]; Zinc deficiency [PMID 18593933]; acetaldehyde [PMID 23416264]; aflatoxin B1 [PMID 27153756]; all-trans-retinoic acid [PMID 15498508, 33167477]; alpha phellandrene [PMID 25075043]; aristolochic acid A [PMID 33212167]; azoxystrobin [PMID 33512557]; benzene [PMID 19162166]; benzo[a]pyrene [PMID 20106945, 21569818, 22228805, 26238291]; benzo[a]pyrene diol epoxide I [PMID 19150397]; bisphenol A [PMID 21932408, 26512966, 31675489, 33670352, 36232920]; cadmium sulfate [PMID 12064557, 14676411, 21783983].
MAT2A is affected by cannabidiol [PMID 34122009]; chloropicrin [PMID 26352163]; cisplatin [PMID 27392435, 27594783]; clozapine [PMID 34122009]; cobalt dichloride [PMID 19320972]; copper(II) sulfate [PMID 19549813]; crotonaldehyde [PMID 20471460]; cyclosporin A [PMID 25562108]; decabromodiphenyl ether [PMID 31675489]; deguelin [PMID 33512557]; dexamethasone [PMID 22193356]; dicrotophos [PMID 28302478]; doxorubicin [PMID 28865727, 29803840]; enzyme inhibitor [PMID 23301498]; ethanol [PMID 17869084]; ethyl methanesulfonate [PMID 23649840]; fenofibrate [PMID 16569247]; folic acid [PMID 22193356]; formaldehyde [PMID 20655997, 23649840]; hydrogen peroxide [PMID 20044591]; ivermectin [PMID 32959892]; leflunomide [PMID 28988120]; menadione [PMID 20044591]; methotrexate [PMID 22193356]; methyl methanesulfonate [PMID 23649840].
MAT2A is affected by methylparaben [PMID 31745603]; nickel atom [PMID 23195993]; nickel dichloride [PMID 17312168]; niclosamide [PMID 36318118]; perfluorooctanoic acid [PMID 23978341]; picoxystrobin [PMID 33512557]; pirinixic acid [PMID 19710929]; potassium chromate [PMID 22079256]; progesterone [PMID 18037150]; quercitrin [PMID 25193878]; quinomethionate [PMID 15387888]; rotenone [PMID 33512557]; silicon dioxide [PMID 25351596]; tamibarotene [PMID 15498508]; urethane [PMID 28818685]; valproic acid [PMID 23179753, 29154799].
MAT2A is in a complex with MAT2B [PMID 14681455, 25075345].